A KEGG ortholog group

[Functional classification]
* KEGG Orthology (KO) > Not Included in Pathway or Brite > Unclassified: signaling and cellular processes > Cell motility

The ortholog described above: DNA transformation protein and related proteins
KEGG ortholog K07343
Symbol: tfoX

[Genes in model organisms]
* Escherichia coli K-12 MG1655: sxy
* Pseudomonas aeruginosa PAO1: PA4703

[Cross-references]
* COG: COG3070

[References]
* Pollack-Berti A et al. Natural transformation of Vibrio fischeri requires tfoX and tfoY. Environ Microbiol 12:2302-11 (2010) PMID:21966921
